Target family: SLC60 Glucose transporters
Class: transporter

Members:
solute carrier family 60 member 1: SLC60A1 (solute carrier family 60 member 1)
solute carrier family 60 member 2: SLC60A2 (solute carrier family 60 member 2)